# PLAUR
Organism: Homo sapiens
Identifier: Q03405
Protein name: Urokinase plasminogen activator surface receptor

Regulation collected from pathway and interaction resources:
- PLAU (Urokinase-type plasminogen activator) activates PLAUR [BioGRID, CellChatDB, CellPhoneDB, CellTalkDB, DIP, EMBRACE, Fantom5, HINT, HPMR, HPRD, ICELLNET, KEGG, Kirouac2010, Ramilowski2015, SIGNOR, SPIKE, STRING, Wang, connectomeDB2020, iTALK; PMID 11501527, 16456079, 3023326, 3031025, 16879932, 19017363, 18376415, 16979660, 22285761, 24457100, 24465541, 33961781, 16189514]
- VTN (Vitronectin) acts on PLAUR [CellChatDB, CellTalkDB, Cellinker, EMBRACE, Fantom5, HINT, HPRD, Ramilowski2015, SPIKE, STRING, connectomeDB2020, iTALK; PMID 8830783, 29222114, 18376415, 24465541, 16189514]
- HCK (Tyrosine-protein kinase HCK) acts on PLAUR [DIP, HPRD, PhosphoPoint, SPIKE; PMID 9417082, 11097855, 16189514]
- LRP1B (Low-density lipoprotein receptor-related protein 1B) acts on PLAUR [Cellinker, Fantom5, HPRD, Ramilowski2015, iTALK; PMID 11384978, 12194987, 12]
- FYN (Tyrosine-protein kinase Fyn) acts on PLAUR [Adhesome, HPRD, PhosphoPoint, SPIKE; PMID 9417082, 16713569]
- JAK1 (Tyrosine-protein kinase JAK1) acts on PLAUR [DIP, HINT, HPRD, MPPI, PhosphoPoint; PMID 9417082, 9974409]
- TYK2 (Non-receptor tyrosine-protein kinase TYK2) acts on PLAUR [DIP, HINT, HPRD, MPPI, PhosphoPoint; PMID 9417082, 9974409]
- BMP8B (Bone morphogenetic protein 8B) acts on PLAUR [CellTalkDB; PMID 32103204]
- FGA (Fibrinogen alpha chain) acts on PLAUR [CellTalkDB, Fantom5, STRING, iTALK; PMID 32196115]
- FGR (Tyrosine-protein kinase Fgr) acts on PLAUR [DIP, PhosphoPoint; PMID 9417082]
- FN1 (Fibronectin) acts on PLAUR [CellTalkDB, Cellinker, EMBRACE, Fantom5, Ramilowski2015, STRING, connectomeDB2020, iTALK; PMID 2413022]
- KNG1 (Kininogen-1) acts on PLAUR [Baccin2019, CellTalkDB, Cellinker, Fantom5, HPRD, Ramilowski2015, connectomeDB2020, iTALK; PMID 14764580]
- LYN (Tyrosine-protein kinase Lyn) acts on PLAUR [Adhesome, DIP, InnateDB, PhosphoPoint; PMID 9417082]
- MMP12 (Macrophage metalloelastase) activates PLAUR [CellTalkDB, Cellinker, EMBRACE, Fantom5, HPRD, HPRD-phos, Ramilowski2015, Wang, connectomeDB2020, iTALK; PMID 12195704]
- PLG (Plasminogen) inhibits PLAUR [CellTalkDB, EMBRACE, Fantom5, STRING, Wang, iTALK; PMID 10092105]
- PLGRKT (Plasminogen receptor (KT)) acts on PLAUR [Cellinker; PMID 19897580]
- SERPINE1 (Plasminogen activator inhibitor 1) acts on PLAUR [CellTalkDB, Fantom5, STRING, Wang, iTALK; PMID 10896774]
- Signalling regulators without a cited paper, each activates PLAUR: CSF3, FOSL1, IFNA1, IL1B, JUN, MAPK1, MAPK3, SERPINB2 [Wang]; PRAP1 [KEGG]
- Signalling regulators without a cited paper, each acts on PLAUR: PDGFRB, TRIM24 [PhosphoPoint]
- FOSB+JUN complex induces transcription of PLAUR [DoRothEA-A, ExTRI, HTRI, NTNU.Curated, TFactS, TRRUST; PMID 10471035, 11234878, 11313929, 15040011, 15180498, 15963460, 16361535, 16893520, 17510314, 19020743, 19088796, 20736951, 21081472, 22261521, 8761947, 8798512]
- FOSB+JUNB complex induces transcription of PLAUR [DoRothEA-A, ExTRI, HTRI, NTNU.Curated, TFactS, TRRUST; PMID 10471035, 11234878, 11313929, 15040011, 15180498, 15963460, 16361535, 16893520, 17510314, 19020743, 19088796, 20736951, 21081472, 22261521, 8761947, 8798512]
- FOSB+JUND complex induces transcription of PLAUR [DoRothEA-A, ExTRI, HTRI, NTNU.Curated, TFactS, TRRUST; PMID 10471035, 11234878, 11313929, 15040011, 15180498, 15963460, 16361535, 16893520, 17510314, 19020743, 19088796, 20736951, 21081472, 22261521, 8761947, 8798512]
- FOSL1+JUN complex induces transcription of PLAUR [DoRothEA-A, ExTRI, HTRI, NTNU.Curated, TFactS, TRRUST; PMID 10471035, 11234878, 11313929, 15040011, 15180498, 15963460, 16361535, 16893520, 17510314, 19020743, 19088796, 20736951, 21081472, 22261521, 8761947, 8798512]
- FOSL1+JUNB complex induces transcription of PLAUR [DoRothEA-A, ExTRI, HTRI, NTNU.Curated, TFactS, TRRUST; PMID 10471035, 11234878, 11313929, 15040011, 15180498, 15963460, 16361535, 16893520, 17510314, 19020743, 19088796, 20736951, 21081472, 22261521, 8761947, 8798512]
- FOSL1+JUND complex induces transcription of PLAUR [DoRothEA-A, ExTRI, HTRI, NTNU.Curated, TFactS, TRRUST; PMID 10471035, 11234878, 11313929, 15040011, 15180498, 15963460, 16361535, 16893520, 17510314, 19020743, 19088796, 20736951, 21081472, 22261521, 8761947, 8798512]
- FOSL2+JUN complex induces transcription of PLAUR [DoRothEA-A, ExTRI, HTRI, NTNU.Curated, TFactS, TRRUST; PMID 10471035, 11234878, 11313929, 15040011, 15180498, 15963460, 16361535, 16893520, 17510314, 19020743, 19088796, 20736951, 21081472, 22261521, 8761947, 8798512]
- FOSL2+JUNB complex induces transcription of PLAUR [DoRothEA-A, ExTRI, HTRI, NTNU.Curated, TFactS, TRRUST; PMID 10471035, 11234878, 11313929, 15040011, 15180498, 15963460, 16361535, 16893520, 17510314, 19020743, 19088796, 20736951, 21081472, 22261521, 8761947, 8798512]
- FOSL2+JUND complex induces transcription of PLAUR [DoRothEA-A, ExTRI, HTRI, NTNU.Curated, TFactS, TRRUST; PMID 10471035, 11234878, 11313929, 15040011, 15180498, 15963460, 16361535, 16893520, 17510314, 19020743, 19088796, 20736951, 21081472, 22261521, 8761947, 8798512]
- FOS+JUN complex induces transcription of PLAUR [DoRothEA-A, ExTRI, HTRI, NTNU.Curated, TFactS, TRRUST; PMID 10471035, 11234878, 11313929, 15040011, 15180498, 15963460, 16361535, 16893520, 17510314, 19020743, 19088796, 20736951, 21081472, 22261521, 8761947, 8798512]
- FOS+JUNB complex induces transcription of PLAUR [DoRothEA-A, ExTRI, HTRI, NTNU.Curated, TFactS, TRRUST; PMID 10471035, 11234878, 11313929, 15040011, 15180498, 15963460, 16361535, 16893520, 17510314, 19020743, 19088796, 20736951, 21081472, 22261521, 8761947, 8798512]
- FOS+JUND complex induces transcription of PLAUR [DoRothEA-A, ExTRI, HTRI, NTNU.Curated, TFactS, TRRUST; PMID 10471035, 11234878, 11313929, 15040011, 15180498, 15963460, 16361535, 16893520, 17510314, 19020743, 19088796, 20736951, 21081472, 22261521, 8761947, 8798512]
- JUN complex induces transcription of PLAUR [DoRothEA-A, ExTRI, HTRI, NTNU.Curated, TFactS, TRRUST; PMID 10471035, 11234878, 11313929, 15040011, 15180498, 15963460, 16361535, 16893520, 17510314, 19020743, 19088796, 20736951, 21081472, 22261521, 8761947, 8798512]
- JUNB complex induces transcription of PLAUR [DoRothEA-A, ExTRI, HTRI, NTNU.Curated, TFactS, TRRUST; PMID 10471035, 11234878, 11313929, 15040011, 15180498, 15963460, 16361535, 16893520, 17510314, 19020743, 19088796, 20736951, 21081472, 22261521, 8761947, 8798512]
- JUNB+JUND complex induces transcription of PLAUR [DoRothEA-A, ExTRI, HTRI, NTNU.Curated, TFactS, TRRUST; PMID 10471035, 11234878, 11313929, 15040011, 15180498, 15963460, 16361535, 16893520, 17510314, 19020743, 19088796, 20736951, 21081472, 22261521, 8761947, 8798512]
- JUND complex induces transcription of PLAUR [DoRothEA-A, ExTRI, HTRI, NTNU.Curated, TFactS, TRRUST; PMID 10471035, 11234878, 11313929, 15040011, 15180498, 15963460, 16361535, 16893520, 17510314, 19020743, 19088796, 20736951, 21081472, 22261521, 8761947, 8798512]
- JUN+JUNB complex induces transcription of PLAUR [DoRothEA-A, ExTRI, HTRI, NTNU.Curated, TFactS, TRRUST; PMID 10471035, 11234878, 11313929, 15040011, 15180498, 15963460, 16361535, 16893520, 17510314, 19020743, 19088796, 20736951, 21081472, 22261521, 8761947, 8798512]
- JUN+JUND complex induces transcription of PLAUR [DoRothEA-A, ExTRI, HTRI, NTNU.Curated, TFactS, TRRUST; PMID 10471035, 11234878, 11313929, 15040011, 15180498, 15963460, 16361535, 16893520, 17510314, 19020743, 19088796, 20736951, 21081472, 22261521, 8761947, 8798512]
- SP1 (Transcription factor Sp1) induces transcription of PLAUR [DoRothEA-A, ExTRI, HTRI, HTRIdb, NTNU.Curated, PAZAR, RegNetwork, TFactS, TRED, TRRD, TRRUST, DoRothEA confidence A; PMID 10684975, 11234878, 14660675, 16261846, 16491955, 17317820, 17510314, 20736951, 7605992, 9988707]
- JUN (Transcription factor Jun) induces transcription of PLAUR [DoRothEA-A, ExTRI, HTRI, HTRIdb, NTNU.Curated, PAZAR, RegNetwork, TFactS, TRED, TRRD, TRRUST, DoRothEA confidence A; PMID 10471035, 11234878, 15040011, 15963460, 16893520, 17510314, 20736951, 8761947, 8798512]
- NFKB1 complex induces transcription of PLAUR [DoRothEA-A, ExTRI, TRRUST; PMID 10824110, 12244126, 12817472, 17334646, 19020743, 19088796, 21081472, 22261521]
- NFKB1+NFKB2 complex induces transcription of PLAUR [DoRothEA-A, ExTRI, TRRUST; PMID 10824110, 12244126, 12817472, 17334646, 19020743, 19088796, 21081472, 22261521]
- NFKB1+REL complex induces transcription of PLAUR [DoRothEA-A, ExTRI, TRRUST; PMID 10824110, 12244126, 12817472, 17334646, 19020743, 19088796, 21081472, 22261521]
- NFKB1+RELA complex induces transcription of PLAUR [DoRothEA-A, ExTRI, TRRUST; PMID 10824110, 12244126, 12817472, 17334646, 19020743, 19088796, 21081472, 22261521]
- NFKB1+RELB complex induces transcription of PLAUR [DoRothEA-A, ExTRI, TRRUST; PMID 10824110, 12244126, 12817472, 17334646, 19020743, 19088796, 21081472, 22261521]
- NFKB2 complex induces transcription of PLAUR [DoRothEA-A, ExTRI, TRRUST; PMID 10824110, 12244126, 12817472, 17334646, 19020743, 19088796, 21081472, 22261521]
- NFKB2+REL complex induces transcription of PLAUR [DoRothEA-A, ExTRI, TRRUST; PMID 10824110, 12244126, 12817472, 17334646, 19020743, 19088796, 21081472, 22261521]
- NFKB2+RELA complex induces transcription of PLAUR [DoRothEA-A, ExTRI, TRRUST; PMID 10824110, 12244126, 12817472, 17334646, 19020743, 19088796, 21081472, 22261521]
- NFKB2+RELB complex induces transcription of PLAUR [DoRothEA-A, ExTRI, TRRUST; PMID 10824110, 12244126, 12817472, 17334646, 19020743, 19088796, 21081472, 22261521]
- REL complex induces transcription of PLAUR [DoRothEA-A, ExTRI, TRRUST; PMID 10824110, 12244126, 12817472, 17334646, 19020743, 19088796, 21081472, 22261521]
- RELA complex induces transcription of PLAUR [DoRothEA-A, ExTRI, TRRUST; PMID 10824110, 12244126, 12817472, 17334646, 19020743, 19088796, 21081472, 22261521]
- RELA+RELB complex induces transcription of PLAUR [DoRothEA-A, ExTRI, TRRUST; PMID 10824110, 12244126, 12817472, 17334646, 19020743, 19088796, 21081472, 22261521]
- RELB complex induces transcription of PLAUR [DoRothEA-A, ExTRI, TRRUST; PMID 10824110, 12244126, 12817472, 17334646, 19020743, 19088796, 21081472, 22261521]
- REL+RELA complex induces transcription of PLAUR [DoRothEA-A, ExTRI, TRRUST; PMID 10824110, 12244126, 12817472, 17334646, 19020743, 19088796, 21081472, 22261521]
- REL+RELB complex induces transcription of PLAUR [DoRothEA-A, ExTRI, TRRUST; PMID 10824110, 12244126, 12817472, 17334646, 19020743, 19088796, 21081472, 22261521]
- FOSL1 (Fos-related antigen 1) induces transcription of PLAUR [ARACNe-GTEx, DoRothEA-A, ExTRI, HTRI, HTRIdb, NTNU.Curated, PAZAR, TRRUST, DoRothEA confidence A; PMID 10471035, 11234878, 16893520, 17510314, 8798512]
- JUND (Transcription factor JunD) induces transcription of PLAUR [DoRothEA-A, ExTRI, HTRI, HTRIdb, NTNU.Curated, PAZAR, TRRUST, DoRothEA confidence A; PMID 10471035, 11234878, 15040011, 17510314, 8798512]
- SP3 (Transcription factor Sp3) represses transcription of PLAUR [DoRothEA-A, ExTRI, GEREDB, HTRI, HTRIdb, NTNU.Curated, TRRUST, DoRothEA confidence A; PMID 16261846, 17297470, 17317820, 20736951, 9988707]
- HIF1A (Hypoxia-inducible factor 1-alpha) induces transcription of PLAUR [ARACNe-GTEx, ExTRI, GEREDB, TFe, DoRothEA confidence A; PMID 16956360, 17335808, 17357815, 19177204]
- NFKB1 (Nuclear factor NF-kappa-B p105 subunit) induces transcription of PLAUR [ARACNe-GTEx, DoRothEA-A, PAZAR, RegNetwork, TRED, TRRUST, DoRothEA confidence A; PMID 10824110, 12244126, 19020743]
- TFAP2A (Transcription factor AP-2-alpha) induces transcription of PLAUR [DoRothEA-A, ExTRI, HTRI, HTRIdb, NTNU.Curated, PAZAR, RegNetwork, TRED, TRRUST, DoRothEA confidence A; PMID 12817472, 17317820, 9988707]
- ETV4 (ETS translocation variant 4) represses transcription of PLAUR [ExTRI, NTNU.Curated, RegNetwork, TRED, TRRUST, DoRothEA confidence A; PMID 11234878, 11238946]
- FOS (Protein c-Fos) induces transcription of PLAUR [DoRothEA-A, ExTRI, NTNU.Curated, PAZAR, RegNetwork, TRED, TRRUST, DoRothEA confidence A; PMID 10471035, 8798512]
- FOSL2 (Fos-related antigen 2) induces transcription of PLAUR [ARACNe-GTEx, DoRothEA-A, HTRI, HTRIdb, NTNU.Curated, TRRUST, DoRothEA confidence A; PMID 11234878, 15040011]
- FOXP2 (Forkhead box protein P2) induces transcription of PLAUR [DoRothEA-A, ExTRI, HTRI, HTRIdb, TRRUST, DoRothEA confidence A; PMID 20858596, 21711233]
- RELA (Transcription factor p65) induces transcription of PLAUR [ARACNe-GTEx, TRRUST, DoRothEA confidence A; PMID 12244126, 19020743]
- ATF1 (Cyclic AMP-dependent transcription factor ATF-1) induces transcription of PLAUR [RegNetwork, TRED, TRRUST, DoRothEA confidence A; PMID 12369939]
- CTNNB1 (Catenin beta-1) induces transcription of PLAUR [TFactS; PMID 9990071]
- EGR1 (Early growth response protein 1) induces transcription of PLAUR [PAZAR, TRRUST, DoRothEA confidence A; PMID 21283769]
- FOXM1 (Forkhead box protein M1) induces transcription of PLAUR [NTNU.Curated; PMID 19813088]
- JUNB (Transcription factor JunB) regulates transcription of PLAUR [PAZAR; PMID 9674706]
- KLF4 (Krueppel-like factor 4) induces transcription of PLAUR [ExTRI, NTNU.Curated; PMID 15031282]
- NFATC1 (Nuclear factor of activated T-cells, cytoplasmic 1) induces transcription of PLAUR [ExTRI, SIGNOR; PMID 23015147]
- SPDEF (SAM pointed domain-containing Ets transcription factor) represses transcription of PLAUR [TRRUST, DoRothEA confidence D; PMID 12907642]
- TCF7L2 (Transcription factor 7-like 2) induces transcription of PLAUR [HTRI, HTRIdb, Pavlidis2021, DoRothEA confidence D; PMID 19784072]
- Transcription factors without a cited paper, each regulates transcription of PLAUR: E2F1 [PAZAR, RegNetwork, TRED, DoRothEA confidence A]
- Small molecules without a cited paper, each acts on PLAUR: 25126798 [CancerDrugsDB]
- Cleavage at Thr108 by MMP12 [HPRD; PMID 12195704]
- Binding partners, no direction known: CAV1 [Adhesome, Wang; PMID 10087270]; EEF1A1 [HPRD, SPIKE; PMID 16169070]; IL6ST [HPRD, MPPI; PMID 9353320]; ITGA5 [Adhesome, Wang; PMID 14985115]; ITGAM [Adhesome, HPRD, Wang; PMID 10744708]; ITGB1 [Adhesome, HPRD, Wang; PMID 10388537, 12754207]; ITGB2 [Adhesome, InnateDB, Wang; PMID 10388537, 18644795]; ITGB4 [Adhesome, Wang; PMID 11290756]; LRP1 [Adhesome, HPRD; PMID 11359936]; PFN2 [HPRD, SPIKE; PMID 16169070]; SURF2 [HPRD, SPIKE; PMID 16169070]

Intercellular roles and location: adhesion, cell adhesion, cell surface, extracellular, intracellular, ligand, matrix adhesion, plasma membrane, plasma membrane peripheral, plasma membrane transmembrane, receptor, secreted, transmembrane
SIGNOR pathways: Focal segmental glomerulosclerosis